# Ganglioside Gal-GD1b(d20:1(4E))

SwissLipids class SLM:000758445.
Synonyms: alpha-D-galactosyl-(1->3)-beta-D-galactosyl-(1->3)-N-acetyl-beta-D-galactosaminyl-(1->4)-[N-acetyl-alpha-neuraminosyl-(2->8)-N-acetyl-alpha-neuraminosyl-(2->3)]-beta-D-galactosyl-(1->4)-beta-D-glucosyl-(1<->1')-ceramide(d20:1(4E))(2-)
Parent class: alpha-D-galactosyl-(1->3)-beta-D-galactosyl-(1->3)-N-acetyl-beta-D-galactosaminyl-(1->4)-[N-acetyl-alpha-neuraminosyl-(2->8)-N-acetyl-alpha-neuraminosyl-(2->3)]-beta-D-galactosyl-(1->4)-beta-D-glucosyl-(11')-ceramide(2-) 
Formula: C75H125N4O44R
SMILES: [C@@]1(O[C@]([C@@H]([C@H](C1)O)NC(C)=O)([C@@H]([C@@H](CO)O)O)[H])(C([O-])=O)O[C@@H]([C@H]([C@@]2(O[C@](O[C@H]3[C@H]([C@H](O[C@H]([C@@H]3O)O[C@@H]4[C@H](O[C@@H](OC[C@@H]([C@@H](/C=C/CCCCCCCCCCCCCCC)O)NC(=O)*)[C@@H]([C@H]4O)O)CO)CO)O[C@H]5[C@@H]([C@H]([C@@H](O)[C@H](O5)CO)O[C@@H]6O[C@@H]([C@@H]([C@@H]([C@H]6O)O[C@H]7O[C@@H]([C@@H]([C@@H]([C@H]7O)O)O)CO)O)CO)NC(C)=O)(C[C@H](O)[C@H]2NC(=O)C)C([O-])=O)[H])O)CO
ChEBI: CHEBI:141784
Lipid structures in the class: 85